EC 3.6.1.1: inorganic diphosphatase (BRENDA) (part 1 of 17)
Reaction: diphosphate + H2O = 2 phosphate
Class: Hydrolases > Acting on acid anhydrides > In phosphorus-containing anhydrides
Synonyms: More, PPIase, ppase-1, pyrophosphatase, inorganic, inorganic pyrophosphatase, PPase, VSP, H+-PPase, Pyrophosphate phospho-hydrolase, Pyrophosphate phosphohydrolase, Pyrophosphate-energized inorganic pyrophosphatase, inorganic diphosphatase, VP1, IPP, IPPase, PPA, MazG, vacuolar H+-translocating inorganic pyrophosphatase, V-PPase, OVP1, PPase1, hyperthermophilic inorganic pyrophosphatase, Pho-PPase, vacuolar H(+)-pyrophosphatase, vacuolar pyrophosphatase, H+-translocating/vacuolar inorganic pyrophosphatase, pyrophosphatase, H+-pyrophosphatase, VVPP1, family I inorganic pyrophosphatase, family I PPase, soluble inorganic pyrophosphatase, sPPAse, PPase 1, soluble inorganic pyrophosphatase 2, PPase 2, pyrophosphate phospho-hydrolase 1, chloroplast inorganic pyrophosphatase 1, PPA1, vacuolar H+-pyrophosphatase, soluble pyrophosphatase, family II inorganic pyrophosphatase, manganese-dependent inorganic pyrophosphatase, PPase2, family II PPase, mitochondrial pyrophosphatase, PPase-2, cytosolic PPase, phospholysine phosphohistidine inorganic pyrophosphate phosphatase, LHPPase, E-PPase, CBS-PPase, PYP-1, phosphoprotein p26.1, p26.1a, p26.1b, Inorganic pyrophosphatases, siPPiase, PPase4, Ipp1p, proton-translocating inorganic pyrophosphatase, acid PPase, D1C enzyme, Rv3628, BT2127, AtPPsPase1, vacuolar H(+)-PPase, VHP, ST2226, EcPpA, PH1907, Mthe_0236, membrane-integral inorganic pyrophosphatase, miPPase, PpaC, M-PPase, membrane-integral pyrophosphatase, inorganic pyrophosphatase 1, Tm-PPase, TM0913, MdPPa, vacuolar H+-translocating pyrophosphatase, soluble-type yeast PPase, IPP1, ThPP1, inorganic pyrophosphorylase, Hpp1 protein, PfPPase, inorganic PPase, TgPPase, Mn2+-bound canonical Family II PPase, PPias, MtPPiase, cobalt-dependent inorganic pyrophosphatase, CPE2055, AT727_13205, ehPPase, nucleotide-regulated pyrophosphatase, dhPPase, EcPPiase, HvPPA, class A type PPA, HVO_0729, CBS-PPase1, inorganic pyrophosphatase-like protein, TcasGA2_TC004566, Tc-sPPase, TC004566, AtPPA1, MtPPA1, RmPPase, family I pyrophosphatase, Mtb PPiase
KEGG pathways: Biosynthesis of secondary metabolites; Glycerophospholipid metabolism; Glycolysis / Gluconeogenesis; Microbial metabolism in diverse environments; Purine metabolism; Starch and sucrose metabolism
MetaCyc pathways: (aminomethyl)phosphonate degradation; gluconeogenesis III; glucose and glucose-1-phosphate degradation; glyphosate degradation III
BRENDA pathways: non-pathway related

Protein:
- Aspergillus oryzae, Sorghum bicolor, Rhodopseudomonas palustris, Oryctolagus cuniculus, Schizophyllum commune, Amaranthus blitum, Amaranthus tricolor, Kitasatospora aureofaciens, Kitasatospora aureofaciens RIA57, Streptococcus salivarius, Rhodospirillum rubrum, Rhodospirillum rubrum G-9, Entamoeba histolytica, Homo sapiens, Acidithiobacillus thiooxidans, Cricetinae, Geobacillus stearothermophilus, Cereibacter sphaeroides, Rhodobacter capsulatus, Rhodopseudomonas palustris Dr2, Rubrivivax gelatinosus, Rubrivivax gelatinosus Dr2, Spinacia oleracea, Escherichia coli, Enterococcus faecium, Enterococcus faecium F24, Zea mays, Desulfovibrio desulfuricans, Solanum tuberosum, Bacillus subtilis, Priestia megaterium, Saccharomyces cerevisiae, Methanocaldococcus jannaschii, Helicobacter pylori, Helicobacter pylori 8823, Hordeum vulgare subsp. vulgare, Bos taurus, Dunaliella salina, Saccharum officinarum, Methanothermobacter thermautotrophicus, Methanothermobacter thermautotrophicus H, Capsicum annuum, Sulfolobus acidocaldarius, Sulfolobus acidocaldarius 7, Escherichia coli MRE 600, Rattus norvegicus, Streptococcus mutans, Vigna radiata, Pyrococcus horikoshii, Ascaris suum, Catharanthus roseus, Sulfolobus sp., Sulfolobus sp. 7, Hypophthalmichthys nobilis, Papaver rhoeas, Gossypium hirsutum, Vibrio cholerae serotype O1, Thermococcus onnurineus, Phaseolus vulgaris, Arabidopsis thaliana, Thermotoga maritima, Candidatus Korarchaeum cryptofilum, Gallus gallus, Trypanosoma cruzi, Sus scrofa, Escherichia coli MG1655, Shewanella sp., Shewanella sp. AS-11, Toxoplasma gondii [Gold 1973, Krishnan 1988, Schwarm 1986, Morita 1985, Lathi 1983, Mukherjee 1982, Curdova 1982, Khandelwal 1981, Rao 1978, McLaughlin 1978, Thuillier 1978, Morita 1978, Tominaga 1977, Stefanovic 1976, Hachimori 1975, Reichert 1974, Klemme 1971, Gould 1973, Josse 1971, Starr 1972, Rip 1971, Ware 1971, Hoerder 1973, Wong 1970, Mukherjee 1983]
- further papers [Naganna 1955, Tono 1967a, Tono 1967b, Bunick 1978, Kuhn 2000, Oliva 2000, Baykov 1999, Kuhn 1998, Visser 1998, Baykov 1995, Avaeva 1997, Jiang 1997, Hiraishi 1997, Mortain-Bertrand 1996, Volk 1995, Käpylä 1995, Pwee 1995, van Alebeek 1994, Mortain-Bertrand 1992, Wakagi 1992, Lahti 1991, Zyryanov 2002, Hyytiae 2001, Halonen 2002, Vainonen 2003]
- further papers [Vainonen 2002, Wu 2005, Vainonen 2005, Van 2005, Liu 2004b, Islam 2005, Ohnishi 2006, Meyer 1995, Hansen 1999, Wakagi 1998, Meyer 1992, Koike 2006, Rodina 2007a, Sitnik 2007, Rodina 2007b, Gao 2008, de Graaf 2006, Beknazarov 2006, Drake 2010, Rodina 2009, Lee 2009b, Stockbridge 2011, Hernandez-Domiguez 2012, Li 2013, Grzechowiak 2013]
- further papers [Kajander 2013, Baltscheffsky 2014, Tezuka 2015, Galizzi 2013, Yi 2012, Kohn 2012, Ginting 2014a, Ginting 2014b, Pratt 2015, Jamwal 2017]
- cvs. Ralls Janet (S1S2), Fuji (S1S9), and Golden Delicious (S2S3); Malus domestica [Li 2018]
- gene ppa; Escherichia coli, Blastochloris viridis [Lee 2005, Gomez-Garcia 2007]
- human pathogen, attenuated strain O1, family I and family II isozymes; Vibrio cholerae serotype O1 [Salminen 2006]
- male Fisher 344 rats; Rattus norvegicus [Panda 2007a]
- mouse; Mus sp. [Reichert 1974]
- orchid; Aranda Christine [Ho 1985]
- pig; Sus scrofa [Hachimori 1983, Felix 1975]
- rat; Rattus norvegicus [Yoshida 1982, Ohata 1971, Dubnova 1992]
- strain ATCC 35608; Moorella thermoacetica [Jaemsen 2007]
- strain ATCC 8043; Enterococcus faecalis [Lahti 1981]
- strain OT3; Pyrococcus horikoshii, Pyrococcus horikoshii OT-3 [Liu 2004a]
- var. 108-F; Gossypium hirsutum [Beknazarov 2007]
- variety Desiree; Solanum tuberosum [Du Jardin 1995]
- yeast; Saccharomyces cerevisiae [Welsh 1984, Cooperman 1982, Yano 1975, Bunick 1974, Butler 1971, Cohen 1978, Lundin 1992]
- A0A098B5G4; Desulfitobacterium hafniense [Anashkin 2019, Baykov 2017]
- A9X9A3 (MdVHP1; genes MdVHP1 and MdVHP2); Malus domestica [Dong 2011]
- ADPRM (Q3LIE5); Mycobacterium tuberculosis [Pang 2016]
- AUGUSTUS-3.0.2_04566 (D6WB60); Tribolium castaneum [Mirra 2019]
- AVP1 (A8MQH1); Arabidopsis thaliana [Asaoka 2019]
- BT_2127 (Q8A5V9); Bacteroides thetaiotaomicron, Bacteroides thetaiotaomicron ATCC 29148 [Huang 2011]
- CPE2055 (Q8XIQ9); Clostridium perfringens, Clostridium perfringens 13, Clostridium perfringens type A [Baykov 2017]
- Dhaf_1515 (B8FP42); Desulfitobacterium hafniense, Desulfitobacterium hafniense DCB-2, Desulfitobacterium hafniense DSM 10664 [Anashkin 2016]
- Ethha_0050 (E6U5H4); Ethanoligenens harbinense, Ethanoligenens harbinense UniProt [Anashkin 2016]
- H6BG92; Rhipicephalus microplus [Cruz 2018]
- Hpp1 (R4JUP5) (i.e. Eutrema halophilum); Eutrema halophilum [He 2017]
- hppA (Q9S5X0); Thermotoga maritima, Thermotoga maritima DSM 3109 [Belogurov 2005, Perez-Castineira 2001]
- I3STR7; Medicago truncatula [Grzechowiak 2019]
- ipp (D4GT97); Haloferax volcanii [McMillan 2016]
- IPP1 (P00817); Saccharomyces cerevisiae, Saccharomyces cerevisiae ATCC 204508 [Oksanen 2007, Asaoka 2019]
- mazG (Q9X015); Thermotoga maritima, Thermotoga maritima DSM 3109 [Zhang 2003]
- OVP1 (O80384) (gene OVP1); Oryza sativa [Zhang 2011]
- p26.1b (Q2P9V0); Papaver rhoeas [Baykov 2017]
- PF3D7_0316300.2 (C0H477); Plasmodium falciparum [Jamwal 2017]
- ppa (C4RA40); Mycoplasma suis [Hoelzle 2010]
- ppa (H2L2L6); Thermococcus thioreducens [Hughes 2012]
- ppa (O59570); Pyrococcus horikoshii, Pyrococcus horikoshii DSM 12428 [Park 2010, Lu 2014]
- ppa (O59570) (strain OT3); Pyrococcus horikoshii, Pyrococcus horikoshii OT-3 [Jeon 2005]
- ppa (O67501) (hyperthermophilic bacterium); Aquifex aeolicus [Hoe 2001]

References:
[Gold 1973] Gold, E.W.; Veitch, F.P. Studies on a pyrophosphatase and glucose-6-phosphatase from Aspergillus oryzae (1973), Biochim. Biophys. Acta, 327, 166-175.
[Krishnan 1988] Krishnan, V.A.; Gnanam, A. Properties and regulation of Mg2+-dependent chloroplast inorganic pyrophosphatase from Sorghum vulgare leaves (1988), Arch. Biochem. Biophys., 260, 277-284.
[Schwarm 1986] Schwarm, H.M.; Vigenschow, H.; Knobloch, K. Purification and properties of a soluble inorganic pyrophosphatase from Rhodopseudomonas palustris (1986), Biol. Chem. Hoppe-Seyler, 367, 119-126.
[Ho 1985] Ho, K.K.; Khos, K.L. Alkaline inorganic pyrophosphatase from orchid leaves (1985), Phytochemistry, 24, 2529-2532.
[Morita 1985] Morita, J.; Yasui, T. Subcellular localization of inorganic pyrophosphatases in rabbit skeletal muscle and some properties of a microsomal acid pyrophosphatase (1985), Agric. Biol. Chem., 49, 1397-1403.
[Welsh 1984] Welsh, K.M.; Cooperman, B.S. Yeast inorganic pyrophosphatase. A model for active-site structure based on 113Cd2+ and 31P NMR studies (1984), Biochemistry, 23, 4947-4955.
[Lathi 1983] Lathi, R.; Raudaskoski, M. Soluble inorganic pyrophosphatase from Schizophyllum commune (1983), Folia Microbiol. (Praha), 28, 371-378.
[Hachimori 1983] Hachimori, A.; Fujii, T.; Ohki, K.; IIisuka, E. Purification and properties of inorganic pyrophosphatase from porcine brain (1983), J. Biochem., 93, 257-264.
[Mukherjee 1982] Mukherjee, J.J.; Pal, P.R. Distribution of alkaline inorganic pyrophosphatase in leaves of different families of plants and partial characterization of the enzyme from Amaranthus blitum L. (1982), Agric. Biol. Chem., 46, 2735-2740.
[Cooperman 1982] Cooperman, B.S. The mechanism of action of yeast inorganic pyrophosphatase (1982), Methods Enzymol., 87, 526-548.
[Curdova 1982] Curdova, E.; Jechova, V.; Hostalek, Z. Properties of apyrase and inorganic pyrophosphatase in Streptomyces aureofaciens (1982), Folia Microbiol. (Praha), 27, 159-166.
[Yoshida 1982] Yoshida, C.; Shah, H.; Weinhouse, S. Purification and properties of inorganic pyrophosphatase of rat liver and hepatoma 3924A (1982), Cancer Res., 42, 3526-3531.
[Khandelwal 1981] Khandelwal, R.L.; Hamilton, I.R. Inorganic pyrophosphatase activity in oral Streptococci: purification and properties of the enzyme from Streptococcus salivarius (1981), Can. J. Biochem., 60, 452-462.
[Lahti 1981] Lahti, R.; Niemi, T. Purification and some properties of inorganic pyrophosphatase from Streptococcus faecalis (1981), J. Biochem., 90, 79-85.
[Rao 1978] Rao, P.V.; Keister, D.L. Energy-liked reactions in photosynthetic bacteria. X. Solubilization of the membrane-bound energy-linked inorganic pyrophosphatase of Rhodospirillum rubrum (1978), Biochem. Biophys. Res. Commun., 84, 465-473.
[McLaughlin 1978] McLaughlin, J.; Lindmark, D.G.; Mueller, M. Inorganic pyrophosphatase and nucleoside diphosphatase in the parasitic protozoon, Entamoeba histolytica (1978), Biochem. Biophys. Res. Commun., 82, 913-920.
[Thuillier 1978] Thuillier, L. Purification and kinetic properties of human erythrocyte Mg2+-dependent inorganic pyrophosphatase (1978), Biochim. Biophys. Acta, 524, 198-206.
[Morita 1978] Morita, J.; Yasui, T. Purification and some properties of a neutral muscle pyrophosphatase (1978), J. Biochem., 83, 719-726.
[Tominaga 1977] Tominaga, N.; Mori, T. Purification and characterization of inorganic pyrophosphatase from Thiobacillus thiooxidans (1977), J. Biochem., 81, 477-483.
[Stefanovic 1976] Stefanovic, V.; Mandel, P.; Rosenberg, A. Properties of ecto-(inoganic) pyrophosphatase of nervous system cells in culture. Activation upon partial release of sialic acid from the cell surface (1976), J. Biol. Chem., 251, 493-497.
[Yano 1975] Yano, Y.; Irie, M. Renaturation of yeast inorganic pyrophosphatase denatured in urea and guanidine hydrochloride (1975), J. Biochem., 78, 1001-1011.
[Hachimori 1975] Hachimori, A.; Takeda, A.; Kaibuchi, M.; Ohkawara, N.; Samejima, T. Purification and characterization of inorganic pyrophosphatase from Bacillus stearothermophilus (1975), J. Biochem., 77, 1177-1183.
[Felix 1975] Felix, R.; Fleisch, H. Properties of inorganic pyrophosphatase of pig scapula cartilage (1975), Biochem. J., 147, 111-118.
[Reichert 1974] Reichert, W.H.; Lauter, C.J.; Trams, E.G. Inorganic pyrophosphatase in cultured cells (1974), Biochim. Biophys. Acta, 370, 556-563.
[Klemme 1971] Klemme, J.H.; Klemme, B.; Gest, H. Catalytic properties and regulatory diversity of inorganic pyrophosphatases from photosynthetic bacteria (1971), J. Bacteriol., 108, 1122-1128.
[Bunick 1974] Bunick, G.; McKenna, G.P.; Colton, R.; Voet, D. The x-ray structure of yeast inorganic pyrophosphatase. Crystal properties (1974), J. Biol. Chem., 249, 4647-4649.
[Gould 1973] Gould, J.M.; Winget, G.D. A membrane-bound alkaline inorganic pyrophosphatase in isolated spinach chloroplasts (1973), Arch. Biochem. Biophys., 154, 606-613.
[Josse 1971] Josse, J.; Wong, S.C.K. Inorganic Pyrophosphatase of Escherichia coli (1971), The Enzymes, 3rd Ed. (Boyer, P. D. , ed. ), 4, 499-527.
[Butler 1971] Butler, L.G. Yeast and other inorganic pyrophosphatases (1971), The Enzymes, 3rd Ed. (Boyer, P. D. , ed. ), 4, 529-541.
[Starr 1972] Starr, P.R.; Oginski, E.L. Inorganic pyrophosphatase of Streptococcus faecium F24 (1972), Can. J. Microbiol., 18, 183-192.
[Ohata 1971] Ohata, M.; Orimo, H.; Fujita, T.; Yoshikawa, M. Properties of rat bone inorganic pyrophosphatase studied by means of 32 P-radioassay (1971), J. Biochem., 70, 1003-1010.
[Rip 1971] Rip, J.W.; Rauser, W.E. Partial purification and some properties of alkaline inorganic pyrophosphatase from Zea mays leaves (1971), Phytochemistry, 10, 2615-2619.
[Ware 1971] Ware, D.A.; Postgate, J.R. Physiological and chemical properties of a reductant-activated inorganic pyrophosphatase from Desulfovibrio desulfuricans (1971), J. Gen. Microbiol., 67, 145-160.
[Hoerder 1973] Hoerder, M. Inorganic pyrophosphate-phosphohydrolytic activity in human serum. Catalytic properties of the ionic species of PPi and MgPPi complexes (1973), Biochim. Biophys. Acta, 321, 329-335.
[Wong 1970] Wong, S.C.K.; Hall, D.C.; Josse, J. Constitutive inorganic pyrophosphatase of Escherichia coli. 3. Molecular weight and physical properties of the enzyme and its subunits (1970), J. Biol. Chem., 245, 4335.
[Mukherjee 1983] Mukherjee, J.J.; Pal, P.R. An alkaline magensium-dependent inorganic pyrophosphytase from the leaf of Amaranthus blitum L. (1983), Agric. Biol. Chem., 47, 1341-1344.
[Naganna 1955] Naganna, B.; Raman, A.; Venugopal, B.; Sripathi, C.E. Potato pyrophosphatases (1955), Biochem. J., 60, 215-223.
[Tono 1967a] Tono, H.; Kornberg, A. Biochemical studies of bacterial sporulation. III. Inorganic pyrophosphatase of vegetative cells and spores of Bacillus subtilis (1967), J. Biol. Chem., 242, 2375.
[Tono 1967b] Tono, H.; Kornberg, A. Biochemical studies of bacterial sporulation. IV. Inorganic pyrophosphatase of vegetative cells and spores of Bacillus megaterium (1967), J. Bacteriol., 93, 1819.
[Bunick 1978] Bunick, G.; McKenna, G.P.; Scarbrough, F.E.; Uberbacher, E.C.; Voet, D. The x-ray structure of yeast inorganic pyrophosphosphatase at 5.5. Ang. Resolution (1978), Acta Crystallogr. Sect. B Struct. Sci., 34, 3210-3215.
[Cohen 1978] Cohen, S.A.; Sterner, R.; Keim, P.S.; Heinrickson, R.L. Covalent structural analysis of yeast inorganic pyrophosphatase (1978), J. Biol. Chem., 253, 889.
[Kuhn 2000] Kuhn, N.J.; Wadeson, A.; Ward, S.; Young, T.W. Methanococcus jannaschii ORF mj0608 codes for a class C inorganic pyrophosphatase protected by Co2+ or Mn2+ ions against fluoride inhibition (2000), Arch. Biochem. Biophys., 379, 292-298.
[Oliva 2000] Oliva, G.; Romero, I.; Ayala, G.; Barrios-Jacobo, I.; Celis, H. Characterization of the inorganic pyrophosphatase from the pathogenic bacterium Heliobacter pylori (2000), Arch. Microbiol., 174, 104-110.
[Baykov 1999] Baykov, A.A.; Hyytiไ, T.; Turkina, M.V.; Efimova, I.S.; Kasho, V.N.; Goldman, A.; Cooperman, B.S.; Lahti, R. Functional characterization of Escherichia coli inorganic pyrophosphatase in zwitterionic buffers (1999), Eur. J. Biochem., 260, 308-317.
[Kuhn 1998] Kuhn, N.J.; Ward, S. Purification, properties, and multiple forma of a manganese-activated inorganic pyrophosphatase from Bacillus subtilis (1998), Arch. Biochem. Biophys., 354, 47-56.
[Visser 1998] Visser, K.; Heimovaara-Dijkstra, S.; Kijne, J.W.; Wang, M. Molecular cloning and characterization of an inorganic pyrophosphatase from barley (1998), Plant Mol. Biol., 37, 131-140.
[Baykov 1995] Baykov, A.A.; Dudarenkov, V.Y.; Käpylä, J.; Salminen, T.; Hyytiä, T.; Kasho, V.N.; Husgafvel, S.; Cooperman, B.S.; Goldman, A.; Lahti, R. Dissociation of hexameric Escherichia coli inorganic pyrophosphatase into trimers on His-136 -> Gln or His-140 -> substitution and its effect on enzyme catalytic activities (1995), J. Biol. Chem., 270, 30804-30812.
[Avaeva 1997] Avaeva, S.; Kurilova, S.; Nazarova, T.; Rodina, E.; Vorobyeva, N.; Sklyankina, V.; Grigorjeva, O.; Harutyunyan, E.; Oganessyan, V.; Wilson, K.; Dauter, Z.; Huber, R.; Mather, T. Crystal structure of Escherichia coli inorganic pyrophosphatase complexed with SO42- (1997), FEBS Lett., 410, 502-508.
[Jiang 1997] Jiang, S.S.; Fan, L.L.; Yang, S.J.; Kuo, S.Y.; Pan, R.L. Purification and characterization of thylakoid membrane-bound inorganic pyrophosphatase from Spinacia oleracea L. (1997), Arch. Biochem. Biophys., 346, 105-112.
[Hiraishi 1997] Hiraishi, H.; Ohmagari, T.; Otsuka, Y.; Yokoi, F.; Kumon, A. Purification and characterization of hepatic inorganic pyrophosphatase hydrolysing imidodiphosphate (1997), Arch. Biochem. Biophys., 341, 153-159.
[Mortain-Bertrand 1996] Mortain-Bertrand, A.; Amrani, A.; Davail, S.; Rey, P.; Suire, C.; Lamant, A. Purification and characterization of the plastidial inorganic pyrophosphatase from Dunaliella salina (1996), Plant Physiol. Biochem., 34, 343-352.
[Volk 1995] Volk, S.E.; Dudarenkov, V.Y.; Käpylä, J.; Kasho, V.N.; Voloshina, O. A.; Salminen, T.; Goldman, A.; Lahti, R.; Baykov, A.A.; Cooperman, B.S. Effect of E20D substitution in the active site of Escherichia coli inorganic pyrophosphatase in its quaternary structure and catalytic properties (1995), Biochemistry, 35, 4662-4669.
[Käpylä 1995] Käpylä, J; Hyytiä, T.; Lahti, R.; Goldman, A.; Baykov, A.A.; Cooperman, B.S. Effect of D97E substitution on the kinetic and thermodynamic properties of Escherichia coli inorganic pyrophosphatase (1995), Biochemistry, 34, 792-800.
[Du Jardin 1995] Du Jardin, P.; Rojas-Beltran, J.; Gebhardt, C.; Brasseur, R. Molecular cloning and characterization of a soluble inorganic pyrophosphatase in potato (1995), Plant Physiol., 109, 853-860.
[Pwee 1995] Pwee, K.H.; Ho, K.K. Identification and characterization of two isoforms of soluble alkaline inorganic pyrophosphatase from sugar cane leaves (1995), Plant Physiol. Biochem., 33, 39-46.
[van Alebeek 1994] van Alebeek, G.J.W.; Keltjens, J.T.; van der Drift, C. Purification and characterization of inorganic pyrophosphatase from Methanobacterium thermoautotrophicum (strain H) (1994), Biochim. Biophys. Acta, 1206, 231-239.
[Mortain-Bertrand 1992] Mortain-Bertrand, A.; Uteau, F.; Enault, N.; d¦Harlingue, A.; Schaeffer, J.; Lamant, A. Characterization of alkaline inorganic pyrophosphatase from Capsicum annuum chromoplasts (1992), Plant Physiol. Biochem., 30, 779-788.
[Wakagi 1992] Wakagi, T.; Lee, C.H.; Oshima, T. An extemely stable inorganic pyrophosphatase purified from the cytosol of a thermoacidophilic archaebacterium, Sulfolobus acidcaldarius strain 7 (1992), Biochim. Biophys. Acta, 1120, 289-296.
[Dubnova 1992] Dubnova, E.B.; Baykov, A.A. Catalytic properties of the inorganic pyrophosphatase in rat liver mitochondria (1992), Arch. Biochem. Biophys., 292, 16-19.
[Lundin 1992] Lundin, M.; Deopujari, S.W.; Lichko, L.; da Silva, L.P.; Baltscheffsky, H. Characterization of a mitochondrial inorganic pyrophosphatase in Saccharomyces cerevisiae (1992), Biochim. Biophys. Acta, 1098, 217-223.
[Lahti 1991] Lahti, R.; Salminen, T.; Latonen, S.; Heikinheimo, P.; Pohjanoksa, K.; Heinonen, J. Genetic engineering of Escherichia coli inorganic pyrophosphate Tyr55 and Tyr 141 are important for the structural integrity (1991), Eur. J. Biochem., 198, 293-297.
[Zyryanov 2002] Zyryanov, A.B.; Shestakov, A.S.; Lahti, R.; Baykov, A.A. Mechanism by which metal cofactors control substrate specificity in pyrophosphatase (2002), Biochem. J., 367, 901-906.
[Hyytiae 2001] Hyytiae, T.; Halonen, P.; Salminen, A.; Goldman, A.; Lahti, R.; Cooperman, B.S. Ligand binding sites in Escherichia coli inorganic pyrophosphatase: Effects of active site mutations (2001), Biochemistry, 40, 4645-4653.
[Halonen 2002] Halonen, P.; Baykov, A.A.; Goldman, A.; Lahti, R.; Cooperman, B.S. Single-turnover kinetics of Saccharomyces cerevisiae inorganic pyrophosphatase (2002), Biochemistry, 41, 12025-12031.
[Vainonen 2003] Vainonen, Y.P.; Vorobyeva, N.N.; Kurilova, S.A.; Nazarova, T.I.; Rodina, E.V.; Avaeva, S.M. Active dimeric form of inorganic pyrophosphatase from Escherichia coli (2003), Biochemistry, 68, 1195-1199.
[Hoe 2001] Hoe, H.S.; Kim, H.K.; Kwon, S.T. Expression in Escherichia coli of the thermostable inorganic pyrophosphatase from the Aquifex aeolicus and purification and characterization of the recombinant enzyme (2001), Protein Expr. Purif., 23, 242-248.
[Vainonen 2002] Vainonen, Y.P.; Kurilova, S.A.; Avaeva, S.M. Hexameric, trimeric, dimeric, and monomeric forms of inorganic pyrophosphatase from Escherichia coli (2002), Russ. J. Bioorg. Chem., 28, 385-391.
[Liu 2004a] Liu, B.; Li, X.; Gao, R.; Zhou, W.; Xie, G.; Bartlam, M.; Pang, H.; Feng, Y.; Rao, Z. Crystallization and preliminary X-ray analysis of inorganic pyrophosphatase from the hyperthermophilic archaeon Pyrococcus horikoshii OT3 (2004), Acta Crystallogr. Sect. D, 60, 577-579.
[Wu 2005] Wu, C.A.; Lokanath, N.K.; Kim, D.Y.; Park, H.J.; Hwang, H.Y.; Kim, S.T.; Suh, S.W.; Kim, K.K. Structure of inorganic pyrophosphatase from Helicobacter pylori (2005), Acta Crystallogr. Sect. D, D61, 1459-1464.
[Jeon 2005] Jeon, S.J.; Ishikawa, K. Characterization of the family I inorganic pyrophosphatase from Pyrococcus horikoshii OT3 (2005), Archaea, 1, 385-389.
[Vainonen 2005] Vainonen, J.P.; Vorobyeva, N.N.; Rodina, E.V.; Nazarova, T.I.; Kurilova, S.A.; Skoblov, J.S.; Avaeva, S.M. Metal-free PPi activates hydrolysis of MgPPi by an Escherichia coli inorganic pyrophosphatase (2005), Biochemistry (Moscow), 70, 69-78.
[Salminen 2006] Salminen, A.; Ilias, M.; Belogurov, G.A.; Baykov, A.A.; Lahti, R.; Young, T. Two soluble pyrophosphatases in Vibrio cholerae: transient redundancy or enduring cooperation? (2006), Biochemistry (Moscow), 71, 978-982.
[Van 2005] Van, R.C.; Pan, Y.J.; Hsu, S.H.; Huang, Y.T.; Hsiao, Y.Y.; Pan, R.L. Role of transmembrane segment 5 of the plant vacuolar H+-pyrophosphatase (2005), Biochim. Biophys. Acta, 1709, 84-94.
[Liu 2004b] Liu, B.; Bartlam, M.; Gao, R.; Zhou, W.; Pang, H.; Liu, Y.; Feng, Y.; Rao, Z. Crystal structure of the hyperthermophilic inorganic pyrophosphatase from the archaeon Pyrococcus horikoshii (2004), Biophys. J., 86, 420-427.
[Islam 2005] Islam, M.K.; Miyoshi, T.; Yamada, M.; Tsuji, N. Pyrophosphatase of the roundworm Ascaris suum plays an essential role in the worms molting and development (2005), Infect. Immun., 73, 1995-2004.
[Lee 2005] Lee, J.W.; Lee, D.S.; Bhoo, S.H.; Jeon, J.S.; Lee, Y.H.; Hahn, T.R. Transgenic Arabidopsis plants expressing Escherichia coli pyrophosphatase display both altered carbon partitioning in their source leaves and reduced photosynthetic activity (2005), Plant Cell Rep., 24, 374-382.
[Ohnishi 2006] Ohnishi, M.; Mimura, T.; Tsujimura, T.; Mitsuhashi, N.; Washitani-Nemoto, S.; Maeshima, M.; Martinoia, E. Inorganic phosphate uptake in intact vacuoles isolated from suspension-cultured cells of Catharanthus roseus (L.) G. Don under varying Pi status (2006), Planta, 225, 711-718.
[Meyer 1995] Meyer, W.; Moll, R.; Kath, T.; Schäfer, G. Purification, cloning, and sequencing of archaebacterial pyrophosphatase from the extreme thermoacidophile Sulfolobus acidocaldarius (1995), Arch. Biochem. Biophys., 319, 149-156.
[Hansen 1999] Hansen, T.; Urbanke, C.; Leppänen, V.M.; Goldman, A.; Brandenburg, K.; Schäfer, G. The extreme thermostable pyrophosphatase from Sulfolobus acidocaldarius: enzymatic and comparative biophysical characterization (1999), Arch. Biochem. Biophys., 363, 135-147.
[Wakagi 1998] Wakagi, T.; Oshima, T.; Imamura, H.; Matsuzawa, H. Cloning of the gene for inorganic pyrophosphatase from a thermoacidophilic archaeon, Sulfolobus sp. strain 7, and overproduction of the enzyme by coexpression of tRNA for arginine rare codon. (1998), Biosci. Biotechnol. Biochem., 62, 2408-2414.
[Meyer 1992] Meyer, W.; Schäfer, G. Characterization and purification of a membrane-bound archaebacterial pyrophosphatase from Sulfolobus acidocaldarius (1992), Eur. J. Biochem., 207, 741-746.
[Beknazarov 2007] Beknazarov, B.O.; Valikhanov, M.N. Properties of cotton inorganic pyrophosphatase (2007), Appl. Biochem. Microbiol., 43, 153-158.
[Koike 2006] Koike, E.; Toda, S.; Yokoi, F.; Izuhara, K.; Koike, N.; Itoh, K.; Miyazaki, K.; Sugihara, H. Expression of new human inorganic pyrophosphatase in thyroid diseases: its intimate association with hyperthyroidism (2006), Biochem. Biophys. Res. Commun., 341, 691-696.
[Jaemsen 2007] Jaemsen, J.; Tuominen, H.; Salminen, A.; Belogurov, G.A.; Magretova, N.N.; Baykov, A.A.; Lahti, R. A CBS domain-containing pyrophosphatase of Moorella thermoacetica is regulated by adenine nucleotides (2007), Biochem. J., 408, 327-333.
[Oksanen 2007] Oksanen, E.; Ahonen, A.K.; Tuominen, H.; Tuominen, V.; Lahti, R.; Goldman, A.; Heikinheimo, P. A complete structural description of the catalytic cycle of yeast pyrophosphatase (2007), Biochemistry, 46, 1228-1239.
[Rodina 2007a] Rodina, E.V.; Vorobyeva, N.N.; Kurilova, S.A.; Sitnik, T.S.; Nazarova, T.I. ATP as effector of inorganic pyrophosphatase of Escherichia coli. The role of residue Lys112 in binding effectors (2007), Biochemistry (Moscow), 72, 100-108.
[Sitnik 2007] Sitnik, T.S.; Avaeva, S.M. Binding of substrate at the effector site of pyrophosphatase increases the rate of its hydrolysis at the active site (2007), Biochemistry (Moscow), 72, 68-76.
[Rodina 2007b] Rodina, E.V.; Vorobyeva, N.N.; Kurilova, S.A.; Belenikin, M.S.; Fedorova, N.V.; Nazarova, T.I. ATP as effector of inorganic pyrophosphatase of Escherichia coli. Identification of the binding site for ATP (2007), Biochemistry (Moscow), 72, 93-99.
[Panda 2007a] Panda, H.; Pandey, R.S.; Debata, P.R.; Supakar, P.C. Age-dependent differential expression and activity of rat liver cytosolic inorganic pyrophosphatase gene (2007), Biogerontology, 8, 517-525.
[Gomez-Garcia 2007] Gomez-Garcia, M.R.; Losada, M.; Serrano, A. Comparative biochemical and functional studies of family I soluble inorganic pyrophosphatases from photosynthetic bacteria (2007), FEBS J., 274, 3948-3959.
[Gao 2008] Gao, R.; Xue, C.; Yuan, L.; Zhang, J.; Li, Z.; Xue, Y.; Feng, H. Purification and characterization of pyrophosphatase from bighead carp (Aristichthys nobilis) (2008), Lebensm. Wiss. Technol., 41, 254-261.
[de Graaf 2006] de Graaf, B.H.; Rudd, J.J.; Wheeler, M.J.; Perry, R.M.; Bell, E.M.; Osman, K.; Franklin, F.C.; Franklin-Tong, V.E. Self-incompatibility in Papaver targets soluble inorganic pyrophosphatases in pollen (2006), Nature, 444, 490-493.
[Beknazarov 2006] Beknazarov, B.O.; Valikhanov, M.N. Some characteristics of cotton pyrophosphatase activation by magnesium (2006), Russ. J. Plant Physiol., 53, 48-53.
[Drake 2010] Drake, R.; Serrano, A.; Perez-Castineira, J.R. N-Terminal chimaeras with signal sequences enhance the functional expression and alter the subcellular localization of heterologous membrane-bound inorganic pyrophosphatases in yeast (2010), Biochem. J., 426, 147-157.
[Rodina 2009] Rodina, E.V.; Samygina, V.R.; Vorobyeva, N.N.; Sitnik, T.S.; Kurilova, S.A.; Nazarova, T.I. Structural and kinetic features of family I inorganic pyrophosphatase from Vibrio cholerae (2009), Biochemistry (Moscow), 74, 734-742.
[Hoelzle 2010] Hoelzle, K.; Peter, S.; Sidler, M.; Kramer, M.M.; Wittenbrink, M.M.; Felder, K.M.; Hoelzle, L.E. Inorganic pyrophosphatase in uncultivable hemotrophic mycoplasmas: identification and properties of the enzyme from Mycoplasma suis (2010), BMC Microbiol., 10, 194.
[Lee 2009b] Lee, H.S.; Kim, Y.J.; Lee, J.H.; Kang, S.G. Identification and characterization of inorganic pyrophosphatase and PAP phosphatase from Thermococcus onnurineus NA1 (2009), J. Bacteriol., 191, 3415-3419.
[Park 2010] Park, S.; Lee, B.; Park, K.; Chong, Y.; Yoon, M.; Jeon, S.; Kim, D. Facilitation of polymerase chain reaction with thermostable inorganic pyrophosphatase from hyperthermophilic archaeon Pyrococcus horikoshii (2010), Appl. Microbiol. Biotechnol., 85, 807-812.
[Huang 2011] Huang, H.; Patskovsky, Y.; Toro, R.; Farelli, J.D.; Pandya, C.; Almo, S.C.; Allen, K.N.; Dunaway-Mariano, D. Divergence of structure and function in the haloacid dehalogenase enzyme superfamily: Bacteroides thetaiotaomicron BT2127 is an inorganic pyrophosphatase (2011), Biochemistry, 50, 8937-8949.
[Stockbridge 2011] Stockbridge, R.B.; Wolfenden, R. Enhancement of the rate of pyrophosphate hydrolysis by nonenzymatic catalysts and by inorganic pyrophosphatase (2011), J. Biol. Chem., 286, 18538-18546.
[Dong 2011] Dong, Q.L.; Liu, D.D.; An, X.H.; Hu, D.G.; Yao, Y.X.; Hao, Y.J. MdVHP1 encodes an apple vacuolar H(+)-PPase and enhances stress tolerance in transgenic apple callus and tomato (2011), J. Plant Physiol., 168, 2124-2133.
[Zhang 2011] Zhang, J.; Li, J.; Wang, X.; Chen, J. OVP1, a vacuolar H+-translocating inorganic pyrophosphatase (V-PPase), overexpression improved rice cold tolerance (2011), Plant Physiol. Biochem., 49, 33-38.
[Hernandez-Domiguez 2012] Hernandez-Domiguez, E.E.; Valencia-Turcotte, L.G.; Rodriguez-Sotres, R. Changes in expression of soluble inorganic pyrophosphatases of Phaseolus vulgaris under phosphate starvation (2012), Plant Sci., 187, 39-48.
[Li 2013] Li, L.; Liu, Y.; Wan, Y.; Li, Y.; Chen, X.; Zhao, W.; Wang, P.G. Efficient enzymatic synthesis of guanosine 5'-diphosphate-sugars and derivatives (2013), Org. Lett., 15, 5528-5530.
[Lu 2014] Lu, D.; Xie, G.; Gao, R. Cloning, purification, and characterization of inorganic pyrophosphatase from the hyperthermophilic archaea Pyrococcus horikoshii (2014), Protein Expr. Purif., 99, 94-98.
[Hughes 2012] Hughes, R.C.; Coates, L.; Blakeley, M.P.; Tomanicek, S.J.; Langan, P.; Kovalevsky, A.Y.; Garcia-Ruiz, J.M.; Ng, J.D. Inorganic pyrophosphatase crystals from Thermococcus thioreducens for X-ray and neutron diffraction (2012), Acta Crystallogr. Sect. F, 68, 1482-1487.
[Grzechowiak 2013] Grzechowiak, M.; Sikorski, M.; Jaskolski, M. Inorganic pyrophosphatase (PPase) from a higher plant (2013), Biotechnologia, 94, 35-37.
[Kajander 2013] Kajander, T.; Kellosalo, J.; Goldman, A. Inorganic pyrophosphatases: one substrate, three mechanisms (2013), FEBS Lett., 587, 1863-1869.
[Baltscheffsky 2014] Baltscheffsky, H.; Persson, B. On an early gene for membrane-integral inorganic pyrophosphatase in the genome of an apparently pre-luca extremophile, the archaeon Candidatus Korarchaeum cryptofilum (2014), J. Mol. Evol., 78, 140-147.
[Tezuka 2015] Tezuka, Y.; Herai, N.; Inomata, Y.; Kagami, K.; Yamauchi, J.; Nishigori, H.; Sanbe, A. Upregulation of inorganic pyrophosphatase 1 as a JNK phosphatase in hypothyroid embryonic chick cerebellum (2015), Life Sci., 128, 94-100.
[Galizzi 2013] Galizzi, M.; Bustamante, J.M.; Fang, J.; Miranda, K.; Soares Medeiros, L.C.; Tarleton, R.L.; Docampo, R. Evidence for the role of vacuolar soluble pyrophosphatase and inorganic polyphosphate in Trypanosoma cruzi persistence (2013), Mol. Microbiol., 90, 699-715.
[Yi 2012] Yi, Y.J.; Sutovsky, M.; Kennedy, C.; Sutovsky, P. Identification of the inorganic pyrophosphate metabolizing, ATP substituting pathway in mammalian spermatozoa (2012), PLoS ONE, 7, e34524.
[Kohn 2012] Kohn, G.; Delvaux, D.; Lakaye, B.; Servais, A.C.; Scholer, G.; Fillet, M.; Elias, B.; Derochette, J.M.; Crommen, J.; Wins, P.; Bettendorff, L. High inorganic triphosphatase activities in bacteria and mammalian cells: identification of the enzymes involved (2012), PLoS ONE, 7, e43879.
[Ginting 2014a] Ginting, E.L.; Iwasaki, S.; Maeganeku, C.; Motoshima, H.; Watanabe, K. Expression, purification, and characterization of cold-adapted inorganic pyrophosphatase from psychrophilic Shewanella sp. AS-11 (2014), Prep. Biochem. Biotechnol., 44, 480-492.
[Ginting 2014b] Ginting, E.L.; Maeganeku, C.; Motoshima, H.; Watanabe, K. Spectroscopic analyses of manganese ions effects on the conformational changes of inorganic pyrophosphatase from psychrophilic Shewanella sp. AS-11 (2014), Protein J., 33, 11-17.
[Belogurov 2005] Belogurov, G.; Malinen, A.; Turkina, M.; Jalonen, U.; Rytkönen, K.; Baykov, A.; Lahti, R. Membrane-bound pyrophosphatase of Thermotoga maritima requires sodium for activity (2005), Biochemistry, 44, 2088-2096 .
[Perez-Castineira 2001] Perez-Castineira, J.; Lopez-Marques, R.; Losada, M.; Serrano, A. A thermostable K+-stimulated vacuolar-type pyrophosphatase from the hyperthermophilic bacterium Thermotoga maritima (2001), FEBS Lett., 496, 6-11 .
[Zhang 2003] Zhang, J.; Zhang, Y.; Inouye, M. Thermotoga maritima MazG protein has both nucleoside triphosphate pyrophosphohydrolase and pyrophosphatase activities (2003), J. Biol. Chem., 278, 21408-21414 .
[Pang 2016] Pang, A.H.; Garzan, A.; Larsen, M.J.; McQuade, T.J.; Garneau-Tsodikova, S.; Tsodikov, O.V. Discovery of allosteric and selective inhibitors of inorganic pyrophosphatase from Mycobacterium tuberculosis (2016), ACS Chem. Biol., 11, 3084-3092 .
[McMillan 2016] McMillan, L.J.; Hepowit, N.L.; Maupin-Furlow, J.A. Archaeal inorganic pyrophosphatase displays robust activity under high-salt conditions and in organic solvents (2016), Appl. Environ. Microbiol., 82, 538-548 .
[Anashkin 2019] Anashkin, V.A.; Orlov, V.N.; Lahti, R.; Baykov, A.A. An arginine residue involved in allosteric regulation of cystathionine beta-synthase (CBS) domain-containing pyrophosphatase (2019), Arch. Biochem. Biophys., 662, 40-48 .
[Mirra 2019] Mirra, B.; Carvalho, K.; Curitiba, B.; Ribeiro, L.; Moraes, J.; da Silva, J.R.; Costa, E.P.; da Fonseca, R.N.; Campos, E. Inorganic pyrophosphatase from the red flour beetle (Tribolium castaneum) modulates mitochondrial polyphosphate metabolism (2019), Arch. Insect Biochem. Physiol., 102, e21606 .
[Anashkin 2016] Anashkin, V.A.; Salminen, A.; Vorobjeva, N.N.; Lahti, R.; Baykov, A.A. An asparagine residue mediates intramolecular communication in nucleotide-regulated pyrophosphatase (2016), Biochem. J., 473, 2097-2107 .
[Grzechowiak 2019] Grzechowiak, M.; Ruszkowski, M.; Sliwiak, J.; Szpotkowski, K.; Sikorski, M.; Jaskolski, M. Crystal structures of plant inorganic pyrophosphatase, an enzyme with a moonlighting autoproteolytic activity (2019), Biochem. J., 476, 2297-2319 .
[Baykov 2017] Baykov, A.A.; Anashkin, V.A.; Salminen, A.; Lahti, R. Inorganic pyrophosphatases of family II - two decades after their discovery (2017), FEBS Lett., 591, 3225-3234 .
[Cruz 2018] Cruz, C.S.; Costa, E.P.; Machado, J.A.; Silva, J.N.; Romeiro, N.C.; Moraes, J.; Silva, J.R.; Fonseca, R.N.; Vaz, I.S.; Logullo, C.; Campos, E. A soluble inorganic pyrophosphatase from the cattle tick Rhipicephalus microplus capable of hydrolysing polyphosphates (2018), Insect Mol. Biol., 27, 260-267 .
[Pratt 2015] Pratt, A.C.; Dewage, S.W.; Pang, A.H.; Biswas, T.; Barnard-Britson, S.; Cisneros, G.A.; Tsodikov, O.V. Structural and computational dissection of the catalytic mechanism of the inorganic pyrophosphatase from Mycobacterium tuberculosis (2015), J. Struct. Biol., 192, 76-87 .
[Li 2018] Li, W.; Meng, D.; Gu, Z.; Yang, Q.; Yuan, H.; Li, Y.; Chen, Q.; Yu, J.; Liu, C.; Li, T. Apple S-RNase triggers inhibition of tRNA aminoacylation by interacting with a soluble inorganic pyrophosphatase in growing self-pollen tubes invitro (2018), New Phytol., 218, 579-593 .
[Asaoka 2019] Asaoka, M.; Inoue, S.I.; Gunji, S.; Kinoshita, T.; Maeshima, M.; Tsukaya, H.; Ferjani, A. Excess pyrophosphate within guard cells delays stomatal closure (2019), Plant Cell Physiol., 60, 875-887 .
[He 2017] He, R.; Yu, G.; Han, X.; Han, J.; Li, W.; Wang, B.; Huang, S.; Cheng, X. ThPP1 gene, encodes an inorganic pyrophosphatase in Thellungiella halophila, enhanced the tolerance of the transgenic rice to alkali stress (2017), Plant Cell Rep., 36, 1929-1942 .
[Jamwal 2017] Jamwal, A.; Yogavel, M.; Abdin, M.Z.; Jain, S.K.; Sharma, A. Structural and biochemical characterization of apicomplexan inorganic pyrophosphatases (2017), Sci. Rep., 7, 5255 .